IMP biosynthesis via de novo pathway in Natronomonas pharaonis (strain ATCC 35678 / DSM 2160 / CIP 103997 / JCM 8858 / NBRC 14720 / NCIMB 2260 / Gabara) (Halobacterium pharaonis)

Class: Purine metabolism

Sub-pathway: 5-amino-1-(5-phospho-D-ribosyl)imidazole from N(2)-formyl-N(1)-(5-phospho-D-ribosyl)glycinamide
Step 1 of 2: Phosphoribosylformylglycinamidine synthase subunit PurL, gene purL (NP_2982A), UniProt Q3IQL3, EC 6.3.5.3
  N(2)-formyl-N(1)-(5-phospho-beta-D-ribosyl)glycinamide + L-glutamine + ATP + H2O = 2-formamido-N(1)-(5-O-phospho-beta-D-ribosyl)acetamidine + L-glutamate + ADP + phosphate + H(+) [RHEA:17129]
  Location: Cytoplasm
  Evidence for the pathway: by sequence model
Step 1 of 2: Phosphoribosylformylglycinamidine synthase subunit PurQ, gene purQ (NP_5010A), UniProt Q3IMR2, EC 6.3.5.3, 3.5.1.2
  N(2)-formyl-N(1)-(5-phospho-beta-D-ribosyl)glycinamide + L-glutamine + ATP + H2O = 2-formamido-N(1)-(5-O-phospho-beta-D-ribosyl)acetamidine + L-glutamate + ADP + phosphate + H(+) [RHEA:17129]
  L-glutamine + H2O = L-glutamate + NH4(+) [RHEA:15889]
  Location: Cytoplasm
  Evidence for the pathway: by sequence model

Sub-pathway: IMP from 5-formamido-1-(5-phospho-D-ribosyl)imidazole-4-carboxamide
Step 1 of 1: IMP cyclohydrolase, gene purO (NP_0732A), UniProt Q3ITS6, EC 3.5.4.10
  IMP + H2O = 5-formamido-1-(5-phospho-D-ribosyl)imidazole-4-carboxamide [RHEA:18445]
  Function: Catalyzes the cyclization of 5-formylamidoimidazole-4-carboxamide ribonucleotide to IMP.
  Evidence for the pathway: by sequence model
